bile acid biosynthesis, neutral pathway

Source: MetaCyc pathway diagram

Identifier: PWY-6061

Processes:
1. cholesterol + a reduced [NADPH-hemoprotein reductase] + O2 => 7α-hydroxycholesterol + an oxidized [NADPH-hemoprotein reductase] + H2O
   catalysed by: CYPVII [membrane]; CYP7A1 [endoplasmic reticulum membrane] (inhibited by CO [endoplasmic reticulum membrane], iodoacetamide [endoplasmic reticulum membrane], 7-ketocholesterol [endoplasmic reticulum membrane], disulfiram [endoplasmic reticulum membrane])
2. 7α-hydroxycholesterol + NAD+ => NADH + 7α-hydroxycholest-4-en-3-one + H+
   catalysed by: 3β-hydroxy-Δ5-C27 steroid oxidoreductase [endoplasmic reticulum membrane]
3. 7α-hydroxycholest-4-en-3-one + 2 H+ + 2 a ferrocytochrome b5 + O2 => 2 a ferricytochrome b5 + 7α,12α-dihydroxycholest-4-en-3-one + H2O
   catalysed by: cytochrome P450 8B1 [endoplasmic reticulum membrane]
4. NADPH + H+ + 7α,12α-dihydroxycholest-4-en-3-one => 7α,12α-dihydroxy-5β-cholestan-3-one + NADP+
   catalysed by: Δ4-3-oxosteroid 5β-reductase (inhibited by p-chloromercuribenzoate)
5. H+ + NAD(P)H + 7α,12α-dihydroxy-5β-cholestan-3-one => 5β-cholestane-3α,7α,12α-triol + NAD(P)+
   catalysed by: 3α-hydroxysteroid dehydrogenase (A-specific) (inhibited by p-chloromercuribenzoate)
6. 5β-cholestane-3α,7α,12α-triol + O2 + 2 a reduced adrenodoxin + 2 H+ => H2O + 2 an oxidized adrenodoxin + (25R)-5β-cholestane-3α,7α,12α,26-tetraol
   catalysed by: CYP27A [mitochondrial inner membrane] (inhibited by CO [mitochondrial inner membrane], aminoglutethimide [mitochondrial inner membrane], p-chloromercuribenzoate [mitochondrial inner membrane], 7,8-benzoflavone [mitochondrial inner membrane])
7. O2 + (25R)-5β-cholestane-3α,7α,12α,26-tetraol + 2 a reduced adrenodoxin + 2 H+ => (25R)-3α,7α,12α-trihydroxy-5β-cholestan-26-al + 2 H2O + 2 an oxidized adrenodoxin
   catalysed by: CYP27A [mitochondrial inner membrane]
8. 2 a reduced adrenodoxin + (25R)-3α,7α,12α-trihydroxy-5β-cholestan-26-al + O2 + H+ => H2O + (25R)-3α,7α,12α-trihydroxy-5β-cholestan-26-oate + 2 an oxidized adrenodoxin
   catalysed by: CYP27A [mitochondrial inner membrane]
9. (25R)-3α,7α,12α-trihydroxy-5β-cholestan-26-oate + ATP + coenzyme A => AMP + diphosphate + (25R)-3α,7α,12α-trihydroxy-5β-cholestanoyl-CoA
   catalysed by: FATP-2 [peroxisomal membrane]; bile acid CoA ligase [endoplasmic reticulum membrane] (needs or is activated by Mg2+ [endoplasmic reticulum membrane]) (inhibited by deoxycholate [endoplasmic reticulum membrane], lithocholate [endoplasmic reticulum membrane], palmitoleate [endoplasmic reticulum membrane], 3,7,12-trihydroxycoprostanate [endoplasmic reticulum membrane], oleate [endoplasmic reticulum membrane], cholate [endoplasmic reticulum membrane])
10. (25R)-3α,7α,12α-trihydroxy-5β-cholestanoyl-CoA <=> (25S)-3α,7α,12α-trihydroxy-5β-cholestanoyl-CoA
   catalysed by: α-methylacyl-CoA racemase (inhibited by Hg2+, Cu2+, diisopropyl fluorophosphate, 5,5'-dithio-bis-2-nitrobenzoate); Mcr; α-methylacyl-CoA racemase [peroxisome]
11. (25S)-3α,7α,12α-trihydroxy-5β-cholestanoyl-CoA + A => (24E)-3α,7α,12α-trihydroxy-5β-cholest-24-enoyl-CoA + A(H2)
   catalysed by: peroxisomal acyl-coenzyme A oxidase 2 [peroxisome]; peroxisomal acyl-coenzyme A oxidase 2
12. H2O + (24E)-3α,7α,12α-trihydroxy-5β-cholest-24-enoyl-CoA <=> (24R,25R)-3α,7α,12α,24-tetrahydroxy-5β-cholestanoyl CoA
   catalysed by: MFE2
13. (24R,25R)-3α,7α,12α,24-tetrahydroxy-5β-cholestanoyl CoA + NAD+ => H+ + NADH + 3α,7α,12α-trihydroxy-24-oxo-5-β-cholestanoyl CoA
   catalysed by: MFE2
14. coenzyme A + 3α,7α,12α-trihydroxy-24-oxo-5-β-cholestanoyl CoA => choloyl-CoA + propanoyl-CoA
   catalysed by: SCP-X [peroxisome]
15. choloyl-CoA + taurine => taurocholate + coenzyme A + H+
   catalysed by: bile acid-CoA:amino acid N-acyltransferase [peroxisome]
16. gly + choloyl-CoA => coenzyme A + H+ + glycocholate
   catalysed by: bile acid-CoA:amino acid N-acyltransferase [peroxisome] (inhibited by 5,5'-dithio-bis-2-nitrobenzoate [peroxisome])
17. 7α-hydroxycholest-4-en-3-one + NADPH + H+ => NADP+ + 7α-hydroxy-5β-cholestan-3-one
   catalysed by: Δ4-3-oxosteroid 5β-reductase
18. NAD(P)H + 7α-hydroxy-5β-cholestan-3-one + H+ => 5β-cholestane-3α,7α-diol + NAD(P)+
   catalysed by: 3α-hydroxysteroid dehydrogenase (A-specific)
19. 2 a reduced adrenodoxin + O2 + 5β-cholestane-3α,7α-diol + 2 H+ => H2O + 2 an oxidized adrenodoxin + (25R)-5β-cholestane-3α,7α,26-triol
   catalysed by: CYP27A [mitochondrial inner membrane]
20. O2 + 2 a reduced adrenodoxin + 2 H+ + (25R)-5β-cholestane-3α,7α,26-triol => 2 an oxidized adrenodoxin + (25R)-3α,7α-dihydroxy-5β-cholestan-26-al + 2 H2O
   catalysed by: CYP27A [mitochondrial inner membrane]
21. H+ + O2 + (25R)-3α,7α-dihydroxy-5β-cholestan-26-al + 2 a reduced adrenodoxin => (25R)-3α,7α-dihydroxy-5-β-cholestanate + H2O + 2 an oxidized adrenodoxin
   catalysed by: CYP27A [mitochondrial inner membrane]
22. coenzyme A + ATP + (25R)-3α,7α-dihydroxy-5-β-cholestanate => AMP + diphosphate + (25R)-3α,7α-dihydroxy-5β-cholestanoyl-CoA
   catalysed by: bile acid CoA ligase [endoplasmic reticulum membrane]
23. (25R)-3α,7α-dihydroxy-5β-cholestanoyl-CoA <=> (25S)-3α,7α-dihydroxy-5β-cholestanoyl-CoA
   catalysed by: Mcr; α-methylacyl-CoA racemase; α-methylacyl-CoA racemase [peroxisome]
24. (25S)-3α,7α-dihydroxy-5β-cholestanoyl-CoA + A => A(H2) + (24E)-3α,7α-dihydroxy-5β-cholest-24-enoyl-CoA
   catalysed by: peroxisomal acyl-coenzyme A oxidase 2
25. (24E)-3α,7α-dihydroxy-5β-cholest-24-enoyl-CoA + H2O => (24R,25R)-3α,7α,24-trihydroxy-5β-cholestanoyl CoA
   catalysed by: MFE2
26. NAD+ + (24R,25R)-3α,7α,24-trihydroxy-5β-cholestanoyl CoA => H+ + 3α,7α-dihydroxy-24-oxo-5β-cholestanoyl CoA + NADH
   catalysed by: MFE2
27. coenzyme A + 3α,7α-dihydroxy-24-oxo-5β-cholestanoyl CoA => propanoyl-CoA + chenodeoxycholoyl-CoA
   catalysed by: SCP-X [peroxisome]
28. chenodeoxycholoyl-CoA + taurine => coenzyme A + taurochenodeoxycholate + H+
   catalysed by: bile acid-CoA:amino acid N-acyltransferase [peroxisome]
29. gly + chenodeoxycholoyl-CoA => coenzyme A + glycochenodeoxycholate + H+
   catalysed by: bile acid-CoA:amino acid N-acyltransferase [peroxisome]
